Manganese
Jaculus orientalis, Comparative Toxicogenomics Database, MeSH D008345

Manganese results in decreased activity of protein:
- GPD1 (PMID 11952153)
